metolachlor
Rattus norvegicus, Comparative Toxicogenomics Database, MeSH C051786

Metolachlor binds to protein:
- Ar (PMID 14565775)

Metolachlor results in increased activity of protein:
- Cyp2b1 (PMID 10813365)

Metolachlor results in increased expression of protein:
- Fshb (PMID 23724293)
